TFEB (transcription factor EB)
Signalling relations curated in SPIKE. Organism: Homo sapiens.

- Upstream: MYC inhibits (-) TFEB by transcription regulation. MYC putative target genes [Zeller 2006, PMID 17093053]
- Interacts with: TFEC (IP) [PMID 16189514]; MITF (IP) [PMID 16189514]